Tryptophan/kynurenine pathway
A six-metabolite panel as potential blood-based biomarkers for Parkinson’s disease. Stephan Klatt, et al. NPJ Parkinsons Dis. 2021;7:94. PMC8516864, F4

The main end product of this pathway is NAD+ (nicotinamide adenine dinucleotide). Trp can also be converted to serotonin. The metabolites highlighted in bold have been targeted and detected in this study. Metabolites surrounded by red boxes are neurotoxic and by green boxes are neuroprotective. l-Kynurenine, 3-OH l-Kynurenine and 3-OH anthranilic acid are all significantly changed in the iPD cohort (arrow and text written in green). IDO indoleamine 2,3-dioxygenase), TDO tryptophan 2,3-dioxygenase), KF kynurenine formamidase, KMO kynurenine 3-monooxygenase, KYNU kynureninase, KAT kynurenine aminotransferase, 3-HAO 3-hydroxyanthranilic acid dioxygenase, ACMSD 2-amino-3-carboxymuconate-6-semialdehyde decarboxylase, QPRT nicotinate-nucleotide pyrophosphorylase, TH tryptophan hydroxylase and AADC aromatic amino acid decarboxylase.

Text mining of the figure suggests these Homo sapiens genes: KMO, TH, KYNU, ACMSD, QPRT
